Pathway figure: Tetherin blocks virus release, activates an innate immune response and is counteracted by Vpu or Nef
Paper: Intrinsic host restrictions to HIV-1 and mechanisms of viral escape. Viviana Simon, et al. Nat Immunol. ;16(6):546-553. PMC6908429, Figure 4
Automatic matches of the figure's words to Homo sapiens gene names (unchecked): SYK, TRAF2, TRAF6, CXCL10

Caption: Tetherin blocks virus release, activates an innate immune response and is counteracted by Vpu or Nef. Tetherin (BST2 or CD317) prevents virus release by inserting its N-terminal transmembrane domain in the plasma membrane and its GPI-linked C terminus in the virus envelope lipid bilayer. The tethered virus is then endocytosed. Tetherin contacts cortical actin through an interaction with RICH2. Tetherin is phosphorylated on tyrosines near its N terminus by Syk. Phosphorylated tetherin activates TRAF2, TRAF6 and TAK1. The complex phosphorylates IKK, causing the degradation of IκBα and thereby activating NF-κB, which induces the transcription of the proinflammatory cytokines CXCL10, IL-6 and IFN-β. Sequestration of tetherin by HIV-1 Vpu in the ER prevents its transit to the plasma membrane. Tetherin proteasomal degradation is induced by its interaction with the SCF-β-TRCP complex. In most SIVs, Nef binds to tetherin at the plasma membrane to induce its endocytosis through an AP2-dependent pathway.
